Ryanodine receptor activation leads to Increased, glutamate
Key event relationship 3036, AOP-Wiki
Upstream event: Ryanodine receptor activation
Downstream event: Increased, glutamate

Part of:
- Co-activation of IP3R and RyR leads to reduced IQ and increased socio-economic burden through non-cholinergic mechanisms (AOP 490)